Organism: Roseiflexus sp. (strain RS-1)

Sub-pathway: malonyl-CoA from acetyl-CoA
Step 1 of 1: Acetyl-coenzyme A carboxylase carboxyl transferase subunit beta 1, gene accD1 (RoseRS_0392), UniProt A5UQC0, EC 2.1.3.15
  N(6)-carboxybiotinyl-L-lysyl-[protein] + acetyl-CoA = N(6)-biotinyl-L-lysyl-[protein] + malonyl-CoA [RHEA:54728]
  Cofactors: Zn(2+)
  Location: Cytoplasm
  Evidence for the pathway: by sequence model
Step 1 of 1: Acetyl-coenzyme A carboxylase carboxyl transferase subunit beta 2, gene accD2 (RoseRS_3199), UniProt A5UY57, EC 2.1.3.15
  N(6)-carboxybiotinyl-L-lysyl-[protein] + acetyl-CoA = N(6)-biotinyl-L-lysyl-[protein] + malonyl-CoA [RHEA:54728]
  Cofactors: Zn(2+)
  Location: Cytoplasm
  Function: Component of the acetyl coenzyme A carboxylase (ACC) complex. Biotin carboxylase (BC) catalyzes the carboxylation of biotin on its carrier protein (BCCP) and then the CO(2) group is transferred by the transcarboxylase to acetyl-CoA to form malonyl-CoA.
  Evidence for the pathway: by sequence model

Pathway: malonyl-CoA biosynthesis (lipid metabolism) in Roseiflexus sp. (strain RS-1).
